CX3CR1 (chemokine (C-X3-C motif) receptor 1)
Signalling relations curated in SPIKE. Organism: Homo sapiens.

Member of: Rhodopsin-gamma (family)
Interacts with: CX3CL1 (IP) [PMID 16189514]